tagatose
organism not stated, Comparative Toxicogenomics Database, MeSH C030192

Interactions in context:
- KHK protein results in increased phosphorylation of tagatose (PMID 19158351)
